A human gene variant entry

## Variations
mutations; OmimVar: 609607

## Networks
IgSF CAM signaling (nt06546)

## Diseases
Ectodermal dysplasia-syndactyly syndrome (H00647)

Name of this variant: NECTIN4 mutation
KEGG variant 81607v1, Homo sapiens
Type: Loss of function
Gene: NECTIN4  nectin cell adhesion molecule 4

## References
Fortugno P et al. Nectin-4 mutations causing ectodermal dysplasia with syndactyly perturb the rac1 pathway and the kinetics of adherens junction formation. J Invest Dermatol 134:2146-2153 (2014) doi:10.1038/jid.2014.119
